Regulon: SO2282 regulon
Organism: Shewanella amazonensis SB2B
Source: RegPrecise 3
Regulator type: Transcription factor
Size: 3 genes in 3 operons
Method: comparative genomics reconstruction; positions are relative to the first gene's start codon
Biological process: Metabolite transport
Regulator family: GntR/MocR
Regulator locus tag: Sama_2016
Regulog: SO2282 - Shewanellaceae

Regulated operons:
Operon PF07690
  Site: CATTGTGAG-(0)-GCAACAATT at -152 (score 6.1)
  PF07690 (Sama_2017): Drug resistance transporter, Bcr/CflA subfamily
Operon SO2282
  Sites: AATTGTATG-(0)-GATACAATA at -86 (score 8.4); TATTGTCAT-(1)-CGTACAATT at -7 (score 8)
  SO2282 (Sama_2016): Transcriptional regulator, GntR family
Operon PF01810
  Sites: AATTGTACG-(1)-ATGACAATA at -111 (score 8); TATTGTATC-(0)-CATACAATT at -31 (score 8.4)
  PF01810 (Sama_2015): Transporter, LysE family
